A mathematical model (Strongylocentrotus purpuratus)

294. PROTEIN_M_Notch_degradation: PROTEIN_M_Notch [cell] => none [Compartment.outside]
   modifier: none [Compartment.outside]
   rate = P_protein_deg * PROTEIN_M_Notch
   with P_protein_deg = 0.3
295. PROTEIN_M_Notch_inactivation: PROTEIN_M_Notch [cell] => PROTEIN_M_Notch2 [cell]
   rate = PROTEIN_M_Notch * P_inactivation_k
   with P_inactivation_k = 0.567551
296. PROTEIN_M_Nrl_degradation: PROTEIN_M_Nrl [cell] => none [Compartment.outside]
   modifier: none [Compartment.outside]
   rate = P_protein_deg * PROTEIN_M_Nrl
   with P_protein_deg = 0.3
297. PROTEIN_M_OrCt_degradation: PROTEIN_M_OrCt [cell] => none [Compartment.outside]
   modifier: none [Compartment.outside]
   rate = P_protein_deg * PROTEIN_M_OrCt
   with P_protein_deg = 0.3
298. PROTEIN_M_Otx_degradation: PROTEIN_M_Otx [cell] => none [Compartment.outside]
   modifier: none [Compartment.outside]
   rate = P_protein_deg * PROTEIN_M_Otx
   with P_protein_deg = 0.3
299. PROTEIN_M_Pks_degradation: PROTEIN_M_Pks [cell] => none [Compartment.outside]
   modifier: none [Compartment.outside]
   rate = P_protein_deg * PROTEIN_M_Pks
   with P_protein_deg = 0.3
300. PROTEIN_M_Pmar1_degradation: PROTEIN_M_Pmar1 [cell] => none [Compartment.outside]
   modifier: none [Compartment.outside]
   rate = P_protein_deg * PROTEIN_M_Pmar1
   with P_protein_deg = 0.3
301. PROTEIN_M_Sm27_degradation: PROTEIN_M_Sm27 [cell] => none [Compartment.outside]
   modifier: none [Compartment.outside]
   rate = P_protein_deg * PROTEIN_M_Sm27
   with P_protein_deg = 0.3
302. PROTEIN_M_Sm30_degradation: PROTEIN_M_Sm30 [cell] => none [Compartment.outside]
   modifier: none [Compartment.outside]
   rate = P_protein_deg * PROTEIN_M_Sm30
   with P_protein_deg = 0.3
303. PROTEIN_M_Sm50_degradation: PROTEIN_M_Sm50 [cell] => none [Compartment.outside]
   modifier: none [Compartment.outside]
   rate = P_protein_deg * PROTEIN_M_Sm50
   with P_protein_deg = 0.3
304. PROTEIN_M_Snail_degradation: PROTEIN_M_Snail [cell] => none [Compartment.outside]
   modifier: none [Compartment.outside]
   rate = P_protein_deg * PROTEIN_M_Snail
   with P_protein_deg = 0.3
305. PROTEIN_M_SoxB1_degradation: PROTEIN_M_SoxB1 [cell] => none [Compartment.outside]
   modifier: none [Compartment.outside]
   rate = P_protein_deg * PROTEIN_M_SoxB1
   with P_protein_deg = 0.3
306. PROTEIN_M_SoxC_degradation: PROTEIN_M_SoxC [cell] => none [Compartment.outside]
   modifier: none [Compartment.outside]
   rate = P_protein_deg * PROTEIN_M_SoxC
   with P_protein_deg = 0.3
307. PROTEIN_M_SuHN_accociation: PROTEIN_M_Notch2 [cell] + PROTEIN_M_SuH [cell] => PROTEIN_M_SuHN [cell]
   rate = P_association_k * PROTEIN_M_Notch2 * PROTEIN_M_SuH
   with P_association_k = 0.727293
308. PROTEIN_M_SuHN_dissociation: PROTEIN_M_SuHN [cell] => PROTEIN_M_Notch2 [cell] + PROTEIN_M_SuH [cell]
   rate = P_dissociation_k * PROTEIN_M_SuHN
   with P_dissociation_k = 0.0514509
309. PROTEIN_M_SuH_degradation: PROTEIN_M_SuH [cell] => none [Compartment.outside]
   modifier: none [Compartment.outside]
   rate = P_protein_deg * PROTEIN_M_SuH
   with P_protein_deg = 0.3
310. PROTEIN_M_SuTx_degradation: PROTEIN_M_SuTx [cell] => none [Compartment.outside]
   modifier: none [Compartment.outside]
   rate = P_protein_deg * PROTEIN_M_SuTx
   with P_protein_deg = 0.3
311. PROTEIN_M_TBr_degradation: PROTEIN_M_TBr [cell] => none [Compartment.outside]
   modifier: none [Compartment.outside]
   rate = P_protein_deg * PROTEIN_M_TBr
   with P_protein_deg = 0.3
312. PROTEIN_M_Tel_degradation: PROTEIN_M_Tel [cell] => none [Compartment.outside]
   modifier: none [Compartment.outside]
   rate = P_protein_deg * PROTEIN_M_Tel
   with P_protein_deg = 0.3
313. PROTEIN_M_Tgif_degradation: PROTEIN_M_Tgif [cell] => none [Compartment.outside]
   modifier: none [Compartment.outside]
   rate = P_protein_deg * PROTEIN_M_Tgif
   with P_protein_deg = 0.3
314. PROTEIN_M_UMADelta_degradation: PROTEIN_M_UMADelta [cell] => none [Compartment.outside]
   modifier: none [Compartment.outside]
   rate = P_protein_deg * PROTEIN_M_UMADelta
   with P_protein_deg = 0.3
315. PROTEIN_M_UMANrl_degradation: PROTEIN_M_UMANrl [cell] => none [Compartment.outside]
   modifier: none [Compartment.outside]
   rate = P_protein_deg * PROTEIN_M_UMANrl
   with P_protein_deg = 0.3
316. PROTEIN_M_UMR_degradation: PROTEIN_M_UMR [cell] => none [Compartment.outside]
   modifier: none [Compartment.outside]
   rate = P_protein_deg * PROTEIN_M_UMR
   with P_protein_deg = 0.3
317. PROTEIN_M_UbiqSoxB1_degradation: PROTEIN_M_UbiqSoxB1 [cell] => none [Compartment.outside]
   modifier: none [Compartment.outside]
   rate = P_protein_deg * PROTEIN_M_UbiqSoxB1
   with P_protein_deg = 0.3
318. PROTEIN_M_VEGFR_degradation: PROTEIN_M_VEGFR [cell] => none [Compartment.outside]
   modifier: none [Compartment.outside]
   rate = P_protein_deg * PROTEIN_M_VEGFR
   with P_protein_deg = 0.3
319. PROTEIN_M_VEGFSignal_accociation: PROTEIN_M_L1 [cell] + PROTEIN_M_VEGFR [cell] + PROTEIN_E_VEGF [cell] => PROTEIN_M_VEGFSignal [cell]
   rate = P_association_k * PROTEIN_M_L1 * PROTEIN_M_VEGFR * PROTEIN_E_VEGF
   with P_association_k = 0.362234
320. PROTEIN_M_VEGFSignal_dissociation: PROTEIN_M_VEGFSignal [cell] => PROTEIN_M_L1 [cell] + PROTEIN_M_VEGFR [cell] + PROTEIN_E_VEGF [cell]
   rate = P_dissociation_k * PROTEIN_M_VEGFSignal
   with P_dissociation_k = 0.588675
321. PROTEIN_M_Wnt8_degradation: PROTEIN_M_Wnt8 [cell] => none [Compartment.outside]
   modifier: none [Compartment.outside]
   rate = P_protein_deg * PROTEIN_M_Wnt8
   with P_protein_deg = 0.3
322. PROTEIN_M_cB_a_degradation: PROTEIN_M_cB [cell] => (nothing)
   modifier: PROTEIN_M_GSK3_a [cell] (raises the rate)
   rate = PROTEIN_M_cB * PROTEIN_M_GSK3_a * P_adeg_k
   with P_adeg_k = 0.882551
323. PROTEIN_M_cB_degradation: PROTEIN_M_cB [cell] => none [Compartment.outside]
   modifier: none [Compartment.outside]
   rate = P_protein_deg * PROTEIN_M_cB
   with P_protein_deg = 0.3
324. PROTEIN_M_frizzled_a_activation: PROTEIN_M_frizzled_i [cell] => PROTEIN_M_frizzled_a [cell]
   modifier: PROTEIN_M_Wnt8 [cell] (raises the rate)
   rate = PROTEIN_M_frizzled_i * PROTEIN_M_Wnt8 * P_activation_k
   with P_activation_k = 0.851148
325. PROTEIN_M_frizzled_a_inactivation: PROTEIN_M_frizzled_a [cell] => PROTEIN_M_frizzled_i [cell]
   rate = PROTEIN_M_frizzled_a * P_inactivation_k
   with P_inactivation_k = 0.190932
326. PROTEIN_M_nBTCF_accociation: PROTEIN_M_cB [cell] + PROTEIN_M_TCF [cell] => PROTEIN_M_nBTCF [cell]
   rate = P_association_k * PROTEIN_M_cB * PROTEIN_M_TCF
   with P_association_k = 0.32907
327. PROTEIN_M_nBTCF_dissociation: PROTEIN_M_nBTCF [cell] => PROTEIN_M_cB [cell] + PROTEIN_M_TCF [cell]
   rate = P_dissociation_k * PROTEIN_M_nBTCF
   with P_dissociation_k = 0.381606
328. PROTEIN_M_z13_degradation: PROTEIN_M_z13 [cell] => none [Compartment.outside]
   modifier: none [Compartment.outside]
   rate = P_protein_deg * PROTEIN_M_z13
   with P_protein_deg = 0.3
329. PROTEIN_P_Alx1_degradation: PROTEIN_P_Alx1 [cell] => none [Compartment.outside]
   modifier: none [Compartment.outside]
   rate = P_protein_deg * PROTEIN_P_Alx1
   with P_protein_deg = 0.3
330. PROTEIN_P_Apobec_degradation: PROTEIN_P_Apobec [cell] => none [Compartment.outside]
   modifier: none [Compartment.outside]
   rate = P_protein_deg * PROTEIN_P_Apobec
   with P_protein_deg = 0.3
331. PROTEIN_P_Blimp1_degradation: PROTEIN_P_Blimp1 [cell] => none [Compartment.outside]
   modifier: none [Compartment.outside]
   rate = P_protein_deg * PROTEIN_P_Blimp1
   with P_protein_deg = 0.3
332. PROTEIN_P_Bra_degradation: PROTEIN_P_Bra [cell] => none [Compartment.outside]
   modifier: none [Compartment.outside]
   rate = P_protein_deg * PROTEIN_P_Bra
   with P_protein_deg = 0.3
333. PROTEIN_P_Brn_degradation: PROTEIN_P_Brn [cell] => none [Compartment.outside]
   modifier: none [Compartment.outside]
   rate = P_protein_deg * PROTEIN_P_Brn
   with P_protein_deg = 0.3
334. PROTEIN_P_CAPK_degradation: PROTEIN_P_CAPK [cell] => none [Compartment.outside]
   modifier: none [Compartment.outside]
   rate = P_protein_deg * PROTEIN_P_CAPK
   with P_protein_deg = 0.3
335. PROTEIN_P_CyP_degradation: PROTEIN_P_CyP [cell] => none [Compartment.outside]
   modifier: none [Compartment.outside]
   rate = P_protein_deg * PROTEIN_P_CyP
   with P_protein_deg = 0.3
336. PROTEIN_P_Delta_activation: PROTEIN_P_Delta2 [cell] => PROTEIN_P_Delta [cell]
   modifier: PROTEIN_P_Nrl [cell] (raises the rate)
   rate = PROTEIN_P_Delta2 * PROTEIN_P_Nrl * P_activation_k
   with P_activation_k = 0.435536
337. PROTEIN_P_Delta_degradation: PROTEIN_P_Delta [cell] => none [Compartment.outside]
   modifier: none [Compartment.outside]
   rate = P_protein_deg * PROTEIN_P_Delta
   with P_protein_deg = 0.3
338. PROTEIN_P_Delta_inactivation: PROTEIN_P_Delta [cell] => PROTEIN_P_Delta2 [cell]
   rate = PROTEIN_P_Delta * P_inactivation_k
   with P_inactivation_k = 0.84024
339. PROTEIN_P_Dpt_degradation: PROTEIN_P_Dpt [cell] => none [Compartment.outside]
   modifier: none [Compartment.outside]
   rate = P_protein_deg * PROTEIN_P_Dpt
   with P_protein_deg = 0.3
340. PROTEIN_P_Dri_degradation: PROTEIN_P_Dri [cell] => none [Compartment.outside]
   modifier: none [Compartment.outside]
   rate = P_protein_deg * PROTEIN_P_Dri
   with P_protein_deg = 0.3
341. PROTEIN_P_Endo16_degradation: PROTEIN_P_Endo16 [cell] => none [Compartment.outside]
   modifier: none [Compartment.outside]
   rate = P_protein_deg * PROTEIN_P_Endo16
   with P_protein_deg = 0.3
342. PROTEIN_P_Erg_degradation: PROTEIN_P_Erg [cell] => none [Compartment.outside]
   modifier: none [Compartment.outside]
   rate = P_protein_deg * PROTEIN_P_Erg
   with P_protein_deg = 0.3
343. PROTEIN_P_Ets1_degradation: PROTEIN_P_Ets1 [cell] => none [Compartment.outside]
   modifier: none [Compartment.outside]
   rate = P_protein_deg * PROTEIN_P_Ets1
   with P_protein_deg = 0.3
344. PROTEIN_P_Eve_degradation: PROTEIN_P_Eve [cell] => none [Compartment.outside]
   modifier: none [Compartment.outside]
   rate = P_protein_deg * PROTEIN_P_Eve
   with P_protein_deg = 0.3
345. PROTEIN_P_Ficolin_degradation: PROTEIN_P_Ficolin [cell] => none [Compartment.outside]
   modifier: none [Compartment.outside]
   rate = P_protein_deg * PROTEIN_P_Ficolin
   with P_protein_deg = 0.3
346. PROTEIN_P_FoxA_degradation: PROTEIN_P_FoxA [cell] => none [Compartment.outside]
   modifier: none [Compartment.outside]
   rate = P_protein_deg * PROTEIN_P_FoxA
   with P_protein_deg = 0.3
347. PROTEIN_P_FoxB_degradation: PROTEIN_P_FoxB [cell] => none [Compartment.outside]
   modifier: none [Compartment.outside]
   rate = P_protein_deg * PROTEIN_P_FoxB
   with P_protein_deg = 0.3
348. PROTEIN_P_FoxN23_degradation: PROTEIN_P_FoxN23 [cell] => none [Compartment.outside]
   modifier: none [Compartment.outside]
   rate = P_protein_deg * PROTEIN_P_FoxN23
   with P_protein_deg = 0.3
349. PROTEIN_P_FoxO_degradation: PROTEIN_P_FoxO [cell] => none [Compartment.outside]
   modifier: none [Compartment.outside]
   rate = P_protein_deg * PROTEIN_P_FoxO
   with P_protein_deg = 0.3
350. PROTEIN_P_FvMo_degradation: PROTEIN_P_FvMo [cell] => none [Compartment.outside]
   modifier: none [Compartment.outside]
   rate = P_protein_deg * PROTEIN_P_FvMo
   with P_protein_deg = 0.3
351. PROTEIN_P_GSK3_i_activation: PROTEIN_P_GSK3_a [cell] => PROTEIN_P_GSK3_i [cell]
   modifier: PROTEIN_P_frizzled_a [cell] (raises the rate)
   rate = PROTEIN_P_GSK3_a * PROTEIN_P_frizzled_a * P_activation_k
   with P_activation_k = 0.358249
352. PROTEIN_P_GSK3_i_inactivation: PROTEIN_P_GSK3_i [cell] => PROTEIN_P_GSK3_a [cell]
   rate = PROTEIN_P_GSK3_i * P_inactivation_k
   with P_inactivation_k = 0.060525
353. PROTEIN_P_GataC_degradation: PROTEIN_P_GataC [cell] => none [Compartment.outside]
   modifier: none [Compartment.outside]
   rate = P_protein_deg * PROTEIN_P_GataC
   with P_protein_deg = 0.3
354. PROTEIN_P_GataE_degradation: PROTEIN_P_GataE [cell] => none [Compartment.outside]
   modifier: none [Compartment.outside]
   rate = P_protein_deg * PROTEIN_P_GataE
   with P_protein_deg = 0.3
355. PROTEIN_P_Gcad_degradation: PROTEIN_P_Gcad [cell] => none [Compartment.outside]
   modifier: none [Compartment.outside]
   rate = P_protein_deg * PROTEIN_P_Gcad
   with P_protein_deg = 0.3
356. PROTEIN_P_Gcm_degradation: PROTEIN_P_Gcm [cell] => none [Compartment.outside]
   modifier: none [Compartment.outside]
   rate = P_protein_deg * PROTEIN_P_Gcm
   with P_protein_deg = 0.3
357. PROTEIN_P_Gelsolin_degradation: PROTEIN_P_Gelsolin [cell] => none [Compartment.outside]
   modifier: none [Compartment.outside]
   rate = P_protein_deg * PROTEIN_P_Gelsolin
   with P_protein_deg = 0.3
358. PROTEIN_P_GroTCF_accociation: PROTEIN_P_Gro [cell] + PROTEIN_P_TCF [cell] => PROTEIN_P_GroTCF [cell]
   rate = P_association_k * PROTEIN_P_Gro * PROTEIN_P_TCF
   with P_association_k = 0.711359
359. PROTEIN_P_GroTCF_dissociation: PROTEIN_P_GroTCF [cell] => PROTEIN_P_Gro [cell] + PROTEIN_P_TCF [cell]
   rate = P_dissociation_k * PROTEIN_P_GroTCF
   with P_dissociation_k = 0.945339
360. PROTEIN_P_HesC_degradation: PROTEIN_P_HesC [cell] => none [Compartment.outside]
   modifier: none [Compartment.outside]
   rate = P_protein_deg * PROTEIN_P_HesC
   with P_protein_deg = 0.3
361. PROTEIN_P_Hex_degradation: PROTEIN_P_Hex [cell] => none [Compartment.outside]
   modifier: none [Compartment.outside]
   rate = P_protein_deg * PROTEIN_P_Hex
   with P_protein_deg = 0.3
362. PROTEIN_P_Hnf6_degradation: PROTEIN_P_Hnf6 [cell] => none [Compartment.outside]
   modifier: none [Compartment.outside]
   rate = P_protein_deg * PROTEIN_P_Hnf6
   with P_protein_deg = 0.3
363. PROTEIN_P_Hox_degradation: PROTEIN_P_Hox [cell] => none [Compartment.outside]
   modifier: none [Compartment.outside]
   rate = P_protein_deg * PROTEIN_P_Hox
   with P_protein_deg = 0.3
364. PROTEIN_P_Kakapo_degradation: PROTEIN_P_Kakapo [cell] => none [Compartment.outside]
   modifier: none [Compartment.outside]
   rate = P_protein_deg * PROTEIN_P_Kakapo
   with P_protein_deg = 0.3
365. PROTEIN_P_L1_degradation: PROTEIN_P_L1 [cell] => none [Compartment.outside]
   modifier: none [Compartment.outside]
   rate = P_protein_deg * PROTEIN_P_L1
   with P_protein_deg = 0.3
366. PROTEIN_P_Lim_degradation: PROTEIN_P_Lim [cell] => none [Compartment.outside]
   modifier: none [Compartment.outside]
   rate = P_protein_deg * PROTEIN_P_Lim
   with P_protein_deg = 0.3
367. PROTEIN_P_Msp130_degradation: PROTEIN_P_Msp130 [cell] => none [Compartment.outside]
   modifier: none [Compartment.outside]
   rate = P_protein_deg * PROTEIN_P_Msp130
   with P_protein_deg = 0.3
368. PROTEIN_P_MspL_degradation: PROTEIN_P_MspL [cell] => none [Compartment.outside]
   modifier: none [Compartment.outside]
   rate = P_protein_deg * PROTEIN_P_MspL
   with P_protein_deg = 0.3
369. PROTEIN_P_Not_degradation: PROTEIN_P_Not [cell] => none [Compartment.outside]
   modifier: none [Compartment.outside]
   rate = P_protein_deg * PROTEIN_P_Not
   with P_protein_deg = 0.3
370. PROTEIN_P_Notch_activation: PROTEIN_P_Notch2 [cell] => PROTEIN_P_Notch [cell]
   modifier: PROTEIN_P_Delta2 [cell] (raises the rate)
   rate = PROTEIN_P_Notch2 * PROTEIN_P_Delta2 * P_activation_k
   with P_activation_k = 0.683877
371. PROTEIN_P_Notch_inactivation: PROTEIN_P_Notch [cell] => PROTEIN_P_Notch2 [cell]
   rate = PROTEIN_P_Notch * P_inactivation_k
   with P_inactivation_k = 0.567551
372. PROTEIN_P_Nrl_degradation: PROTEIN_P_Nrl [cell] => none [Compartment.outside]
   modifier: none [Compartment.outside]
   rate = P_protein_deg * PROTEIN_P_Nrl
   with P_protein_deg = 0.3
373. PROTEIN_P_OrCt_degradation: PROTEIN_P_OrCt [cell] => none [Compartment.outside]
   modifier: none [Compartment.outside]
   rate = P_protein_deg * PROTEIN_P_OrCt
   with P_protein_deg = 0.3
374. PROTEIN_P_Otx_degradation: PROTEIN_P_Otx [cell] => none [Compartment.outside]
   modifier: none [Compartment.outside]
   rate = P_protein_deg * PROTEIN_P_Otx
   with P_protein_deg = 0.3
375. PROTEIN_P_Pks_degradation: PROTEIN_P_Pks [cell] => none [Compartment.outside]
   modifier: none [Compartment.outside]
   rate = P_protein_deg * PROTEIN_P_Pks
   with P_protein_deg = 0.3
376. PROTEIN_P_Pmar1_degradation: PROTEIN_P_Pmar1 [cell] => none [Compartment.outside]
   modifier: none [Compartment.outside]
   rate = P_protein_deg * PROTEIN_P_Pmar1
   with P_protein_deg = 0.3
377. PROTEIN_P_Sm27_degradation: PROTEIN_P_Sm27 [cell] => none [Compartment.outside]
   modifier: none [Compartment.outside]
   rate = P_protein_deg * PROTEIN_P_Sm27
   with P_protein_deg = 0.3
378. PROTEIN_P_Sm30_degradation: PROTEIN_P_Sm30 [cell] => none [Compartment.outside]
   modifier: none [Compartment.outside]
   rate = P_protein_deg * PROTEIN_P_Sm30
   with P_protein_deg = 0.3
379. PROTEIN_P_Sm50_degradation: PROTEIN_P_Sm50 [cell] => none [Compartment.outside]
   modifier: none [Compartment.outside]
   rate = P_protein_deg * PROTEIN_P_Sm50
   with P_protein_deg = 0.3
380. PROTEIN_P_Snail_degradation: PROTEIN_P_Snail [cell] => none [Compartment.outside]
   modifier: none [Compartment.outside]
   rate = P_protein_deg * PROTEIN_P_Snail
   with P_protein_deg = 0.3
381. PROTEIN_P_SoxB1_degradation: PROTEIN_P_SoxB1 [cell] => none [Compartment.outside]
   modifier: none [Compartment.outside]
   rate = P_protein_deg * PROTEIN_P_SoxB1
   with P_protein_deg = 0.3
382. PROTEIN_P_SoxC_degradation: PROTEIN_P_SoxC [cell] => none [Compartment.outside]
   modifier: none [Compartment.outside]
   rate = P_protein_deg * PROTEIN_P_SoxC
   with P_protein_deg = 0.3
383. PROTEIN_P_SuHN_accociation: PROTEIN_P_Notch2 [cell] + PROTEIN_P_SuH [cell] => PROTEIN_P_SuHN [cell]
   rate = P_association_k * PROTEIN_P_Notch2 * PROTEIN_P_SuH
   with P_association_k = 0.727293
384. PROTEIN_P_SuHN_dissociation: PROTEIN_P_SuHN [cell] => PROTEIN_P_Notch2 [cell] + PROTEIN_P_SuH [cell]
   rate = P_dissociation_k * PROTEIN_P_SuHN
   with P_dissociation_k = 0.0514509
385. PROTEIN_P_SuTx_degradation: PROTEIN_P_SuTx [cell] => none [Compartment.outside]
   modifier: none [Compartment.outside]
   rate = P_protein_deg * PROTEIN_P_SuTx
   with P_protein_deg = 0.3
386. PROTEIN_P_TBr_degradation: PROTEIN_P_TBr [cell] => none [Compartment.outside]
   modifier: none [Compartment.outside]
   rate = P_protein_deg * PROTEIN_P_TBr
   with P_protein_deg = 0.3
387. PROTEIN_P_Tel_degradation: PROTEIN_P_Tel [cell] => none [Compartment.outside]
   modifier: none [Compartment.outside]
   rate = P_protein_deg * PROTEIN_P_Tel
   with P_protein_deg = 0.3
388. PROTEIN_P_Tgif_degradation: PROTEIN_P_Tgif [cell] => none [Compartment.outside]
   modifier: none [Compartment.outside]
   rate = P_protein_deg * PROTEIN_P_Tgif
   with P_protein_deg = 0.3
389. PROTEIN_P_UbiqAlx1_degradation: PROTEIN_P_UbiqAlx1 [cell] => none [Compartment.outside]
   modifier: none [Compartment.outside]
   rate = P_protein_deg * PROTEIN_P_UbiqAlx1
   with P_protein_deg = 0.3
390. PROTEIN_P_UbiqES_degradation: PROTEIN_P_UbiqES [cell] => none [Compartment.outside]
   modifier: none [Compartment.outside]
   rate = P_protein_deg * PROTEIN_P_UbiqES
   with P_protein_deg = 0.3
391. PROTEIN_P_UbiqEts1_degradation: PROTEIN_P_UbiqEts1 [cell] => none [Compartment.outside]
   modifier: none [Compartment.outside]
   rate = P_protein_deg * PROTEIN_P_UbiqEts1
   with P_protein_deg = 0.3
392. PROTEIN_P_UbiqHesC_degradation: PROTEIN_P_UbiqHesC [cell] => none [Compartment.outside]
   modifier: none [Compartment.outside]
   rate = P_protein_deg * PROTEIN_P_UbiqHesC
   with P_protein_deg = 0.3
393. PROTEIN_P_UbiqHnf6_degradation: PROTEIN_P_UbiqHnf6 [cell] => none [Compartment.outside]
   modifier: none [Compartment.outside]
   rate = P_protein_deg * PROTEIN_P_UbiqHnf6
   with P_protein_deg = 0.3
394. PROTEIN_P_UbiqSoxC_degradation: PROTEIN_P_UbiqSoxC [cell] => none [Compartment.outside]
   modifier: none [Compartment.outside]
   rate = P_protein_deg * PROTEIN_P_UbiqSoxC
   with P_protein_deg = 0.3
395. PROTEIN_P_UbiqTel_degradation: PROTEIN_P_UbiqTel [cell] => none [Compartment.outside]
   modifier: none [Compartment.outside]
   rate = P_protein_deg * PROTEIN_P_UbiqTel
   with P_protein_deg = 0.3
396. PROTEIN_P_VEGFR_degradation: PROTEIN_P_VEGFR [cell] => none [Compartment.outside]
   modifier: none [Compartment.outside]
   rate = P_protein_deg * PROTEIN_P_VEGFR
   with P_protein_deg = 0.3
397. PROTEIN_P_VEGFSignal_accociation: PROTEIN_P_L1 [cell] + PROTEIN_P_VEGFR [cell] + PROTEIN_E_VEGF [cell] => PROTEIN_P_VEGFSignal [cell]
   rate = P_association_k * PROTEIN_P_L1 * PROTEIN_P_VEGFR * PROTEIN_E_VEGF
   with P_association_k = 0.362234
398. PROTEIN_P_VEGFSignal_dissociation: PROTEIN_P_VEGFSignal [cell] => PROTEIN_P_L1 [cell] + PROTEIN_P_VEGFR [cell] + PROTEIN_E_VEGF [cell]
   rate = P_dissociation_k * PROTEIN_P_VEGFSignal
   with P_dissociation_k = 0.588675
399. PROTEIN_P_Wnt8_degradation: PROTEIN_P_Wnt8 [cell] => none [Compartment.outside]
   modifier: none [Compartment.outside]
   rate = P_protein_deg * PROTEIN_P_Wnt8
   with P_protein_deg = 0.3
400. PROTEIN_P_cB_a_degradation: PROTEIN_P_cB [cell] => (nothing)
   modifier: PROTEIN_P_GSK3_a [cell] (raises the rate)
   rate = PROTEIN_P_cB * PROTEIN_P_GSK3_a * P_adeg_k
   with P_adeg_k = 0.882551
401. PROTEIN_P_cB_degradation: PROTEIN_P_cB [cell] => none [Compartment.outside]
   modifier: none [Compartment.outside]
   rate = P_protein_deg * PROTEIN_P_cB
   with P_protein_deg = 0.3
402. PROTEIN_P_frizzled_a_activation: PROTEIN_P_frizzled_i [cell] => PROTEIN_P_frizzled_a [cell]
   modifier: PROTEIN_P_Wnt8 [cell] (raises the rate)
   rate = PROTEIN_P_frizzled_i * PROTEIN_P_Wnt8 * P_activation_k
   with P_activation_k = 0.851148
403. PROTEIN_P_frizzled_a_inactivation: PROTEIN_P_frizzled_a [cell] => PROTEIN_P_frizzled_i [cell]
   rate = PROTEIN_P_frizzled_a * P_inactivation_k
   with P_inactivation_k = 0.190932
404. PROTEIN_P_nBTCF_accociation: PROTEIN_P_cB [cell] + PROTEIN_P_TCF [cell] => PROTEIN_P_nBTCF [cell]
   rate = P_association_k * PROTEIN_P_cB * PROTEIN_P_TCF
   with P_association_k = 0.32907
405. PROTEIN_P_nBTCF_dissociation: PROTEIN_P_nBTCF [cell] => PROTEIN_P_cB [cell] + PROTEIN_P_TCF [cell]
   rate = P_dissociation_k * PROTEIN_P_nBTCF
   with P_dissociation_k = 0.381606
406. PROTEIN_P_z13_degradation: PROTEIN_P_z13 [cell] => none [Compartment.outside]
   modifier: none [Compartment.outside]
   rate = P_protein_deg * PROTEIN_P_z13
   with P_protein_deg = 0.3
407. P_Ets1_Hill_Kinetic: PRE_P_Ets1 [cell] => mRNA_P_Ets1 [cell]
   rate = P_Ets1_S1 * P_Ets1_HillK * time^P_Ets1_HillH / (P_Ets1_theta1^P_Ets1_HillH + time^P_Ets1_HillH) + P_Ets1_S2 * P_Ets1_HillK * (1 - time^P_Ets1_HillH / (P_Ets1_theta2^P_Ets1_HillH + time^P_Ets1_HillH))
   with P_Ets1_theta2 = 11, P_Ets1_theta1 = 1, P_Ets1_HillK = 10, P_Ets1_HillH = 8
408. P_Gcad_Hill_Kinetic: PRE_P_Gcad [cell] => mRNA_P_Gcad [cell]
   rate = P_Gcad_S1 * P_Gcad_HillK * time^P_Gcad_HillH / (P_Gcad_theta1^P_Gcad_HillH + time^P_Gcad_HillH) + P_Gcad_S2 * P_Gcad_HillK * (1 - time^P_Gcad_HillH / (P_Gcad_theta2^P_Gcad_HillH + time^P_Gcad_HillH))
   with P_Gcad_HillH = 8, P_Gcad_HillK = 10, P_Gcad_theta1 = 1, P_Gcad_theta2 = 20
409. P_L1_Hill_Kinetic: PRE_P_L1 [cell] => mRNA_P_L1 [cell]
   rate = P_L1_S1 * P_L1_HillK * time^P_L1_HillH / (P_L1_theta1^P_L1_HillH + time^P_L1_HillH) + P_L1_S2 * P_L1_HillK * (1 - time^P_L1_HillH / (P_L1_theta2^P_L1_HillH + time^P_L1_HillH))
   with P_L1_theta2 = 30, P_L1_theta1 = 21, P_L1_HillK = 10, P_L1_HillH = 8
410. P_Otx_Hill_Kinetic: PRE_P_Otx [cell] => mRNA_P_Otx [cell]
   rate = P_Otx_S1 * P_Otx_HillK * time^P_Otx_HillH / (P_Otx_theta1^P_Otx_HillH + time^P_Otx_HillH) + P_Otx_S2 * P_Otx_HillK * (1 - time^P_Otx_HillH / (P_Otx_theta2^P_Otx_HillH + time^P_Otx_HillH))
   with P_Otx_HillK = 10, P_Otx_HillH = 8, P_Otx_theta1 = 1, P_Otx_theta2 = 15
411. P_UbiqAlx1_Hill_Kinetic: PRE_P_UbiqAlx1 [cell] => mRNA_P_UbiqAlx1 [cell]
   rate = P_UbiqAlx1_S1 * P_UbiqAlx1_HillK * time^P_UbiqAlx1_HillH / (P_UbiqAlx1_theta1^P_UbiqAlx1_HillH + time^P_UbiqAlx1_HillH) + P_UbiqAlx1_S2 * P_UbiqAlx1_HillK * (1 - time^P_UbiqAlx1_HillH / (P_UbiqAlx1_theta2^P_UbiqAlx1_HillH + time^P_UbiqAlx1_HillH))
   with P_UbiqAlx1_theta1 = 1, P_UbiqAlx1_theta2 = 30, P_UbiqAlx1_HillH = 8, P_UbiqAlx1_HillK = 10
412. P_UbiqES_Hill_Kinetic: PRE_P_UbiqES [cell] => mRNA_P_UbiqES [cell]
   rate = P_UbiqES_S1 * P_UbiqES_HillK * time^P_UbiqES_HillH / (P_UbiqES_theta1^P_UbiqES_HillH + time^P_UbiqES_HillH) + P_UbiqES_S2 * P_UbiqES_HillK * (1 - time^P_UbiqES_HillH / (P_UbiqES_theta2^P_UbiqES_HillH + time^P_UbiqES_HillH))
   with P_UbiqES_theta1 = 1, P_UbiqES_theta2 = 20, P_UbiqES_HillH = 8, P_UbiqES_HillK = 10
413. P_UbiqEts1_Hill_Kinetic: PRE_P_UbiqEts1 [cell] => mRNA_P_UbiqEts1 [cell]
   rate = P_UbiqEts1_S1 * P_UbiqEts1_HillK * time^P_UbiqEts1_HillH / (P_UbiqEts1_theta1^P_UbiqEts1_HillH + time^P_UbiqEts1_HillH) + P_UbiqEts1_S2 * P_UbiqEts1_HillK * (1 - time^P_UbiqEts1_HillH / (P_UbiqEts1_theta2^P_UbiqEts1_HillH + time^P_UbiqEts1_HillH))
   with P_UbiqEts1_theta2 = 30, P_UbiqEts1_theta1 = 1, P_UbiqEts1_HillH = 8, P_UbiqEts1_HillK = 10
414. P_UbiqHesC_Hill_Kinetic: PRE_P_UbiqHesC [cell] => mRNA_P_UbiqHesC [cell]
   rate = P_UbiqHesC_S1 * P_UbiqHesC_HillK * time^P_UbiqHesC_HillH / (P_UbiqHesC_theta1^P_UbiqHesC_HillH + time^P_UbiqHesC_HillH) + P_UbiqHesC_S2 * P_UbiqHesC_HillK * (1 - time^P_UbiqHesC_HillH / (P_UbiqHesC_theta2^P_UbiqHesC_HillH + time^P_UbiqHesC_HillH))
   with P_UbiqHesC_theta2 = 8, P_UbiqHesC_theta1 = 1, P_UbiqHesC_HillH = 8, P_UbiqHesC_HillK = 10

This is Kuhn2009_EndoMesodermNetwork (BioModels BIOMD0000000235).

Organism: Strongylocentrotus purpuratus
Publication: PMID 19698179
Annotated as: KEGG spu04310, KEGG spu04330, GO:0042663, GO:0060070, GO:0007219

This a model from the article:
Monte Carlo analysis of an ODE Model of the Sea Urchin Endomesoderm Network.
Kühn C, Wierling C, Kühn A, Klipp E, Panopoulou G, Lehrach H, Poustka AJ. BMC Syst Biol.2009 Aug 23;3:83. 19698179,
Abstract:
BACKGROUND: Gene Regulatory Networks (GRNs) control the differentiation, specification and function of cells at the genomic level. The levels of interactions within large GRNs are of enormous depth and complexity. Details about many GRNs are emerging, but in most cases it is unknown to what extent they control a given process, i.e. the grade of completeness is uncertain. This uncertainty stems from limited experimental data, which is the main bottleneck for creating detailed dynamical models of cellular processes. Parameter estimation for each node is often infeasible for very large GRNs. We propose a method, based on random parameter estimations through Monte-Carlo simulations to measure completeness grades of GRNs. RESULTS: We developed a heuristic to assess the completeness of large GRNs, using ODE simulations under different conditions and randomly sampled parameter sets to detect parameter-invariant effects of perturbations. To test this heuristic, we constructed the first ODE model of the whole sea urchin endomesoderm GRN, one of the best studied large GRNs. We find that nearly 48% of the parameter-invariant effects correspond with experimental data, which is 65% of the expected optimal agreement obtained from a submodel for which kinetic parameters were estimated and used for simulations. Randomized versions of the model reproduce only 23.5% of the experimental data. CONCLUSION: The method described in this paper enables an evaluation of network topologies of GRNs without requiring any parameter values. The benefit of this method is exemplified in the first mathematical analysis of the complete Endomesoderm Network Model. The predictions we provide deliver candidate nodes in the network that are likely to be erroneous or miss unknown connections, which may need additional experiments to improve the network topology. This mathematical model can serve as a scaffold for detailed and more realistic models. We propose that our method can be used to assess a completeness grade of any GRN. This could be especially useful for GRNs involved in human diseases, where often the amount of connectivity is unknown and/or many genes/interactions are missing.
The paper describes several models, Mi, i=1...n, where M0 correspond to the unperturbed model and all the others correspond to the perturbed model. This model is the unperturbed model. The model reproduces figure 5 of the reference publication. The figures were generated by running 1 simulation, whereas in the paper the plotted values are the means of 800 simulations using randomly samples parameter sets. Additional information from the Author: The parameter that were randomly samples are the transcription parameters c_Proteins... and k_Proteins. The parameter were sampled from a lognormal distribution with sigma = 1.5 and mu = 0.5 (part 7 of 10)